Target: NME2
Organism: Homo sapiens
Identifier: P22392
Protein name: Nucleoside diphosphate kinase B

Regulation collected from pathway and interaction resources:
1. NME2 (Nucleoside diphosphate kinase B) activates NME2 [BioGRID, HINT, HPRD, HPRD-phos, Lit-BM-17, SIGNOR, iPTMnet; PMID 38096103, 7658474, 19435876, 33961781, 8747457, 8245015, 1851158, 21988832, 8132589]
2. HERC5 (E3 ISG15--protein ligase HERC5) activates NME2 [HPRD, Lit-BM-17, SIGNOR; PMID 18535780]
3. Signalling regulators without a cited paper, each acts on NME2: CDK1 [PhosphoSite, iPTMnet, phosphoELM]
4. Signalling regulators without a cited paper, each activates NME2: MAX, MYC [Wang]
5. MYC (Myc proto-oncogene protein) induces transcription of NME2 [DoRothEA-A, ENCODE-proximal, ExTRI, GEREDB, HTRIdb, RegNetwork, TFactS, TRED, DoRothEA confidence A; PMID 11960382, 14519204, 15530864, 18414489, 19435876]
6. Phosphorylation at Ser44 by NME2 [HPRD, KEA, PhosphoSite, SIGNOR, phosphoELM; PMID 8245015]
7. Phosphorylation at Thr94 by CDK1 [PhosphoSite, phosphoELM]
8. Phosphorylation at His118 by NME2 [HPRD, KEA, PhosphoSite, SIGNOR; PMID 1851158, 8132589]
9. Phosphorylation at Ser159 by NME2 [HPRD, KEA; PMID 8245015]
10. Phosphorylation at His233 by NME2 [KEA; PMID 1851158]
11. Binding partners, no direction known: ITGB1BP1 [IntAct, Lit-BM-17; PMID 11919189]; NME1 [HINT, IntAct, Lit-BM-17, SPIKE; PMID 17314099, 33961781, 21988832]; NME3 [HINT, HPRD, Lit-BM-17, SPIKE; PMID 33961781, 11042679, 16169070, 16713569]; NME4 [HINT, IntAct, Lit-BM-17; PMID 27499296, 33961781, 21988832]; RHOB [InnateDB, SPIKE; PMID 19637314]; RORA [HPRD, SPIKE; PMID 8858107, 16713569]; TBXA2R [HPRD, Lit-BM-17; PMID 14976202]

Intercellular roles and location: ecm, extracellular, intracellular